Ortholog: COMPASS component SWD2
KEGG ortholog K14962
Symbol: WDR82, SWD2, CPS35

## Pathways
  mRNA surveillance pathway (map03015)

## Functional classification
  KEGG Orthology (KO) > Brite Hierarchies > Protein families: genetic information processing > Messenger RNA biogenesis
  KEGG Orthology (KO) > Brite Hierarchies > Protein families: genetic information processing > Chromosome and associated proteins
  Messenger RNA biogenesis > Eukaryotic type > mRNA processing factors > 3' end processing > Cleavage and polyadenylation specificity factor (CPSF) complex
  Chromosome and associated proteins > Eukaryotic type > Histone modification proteins > HMT complexes > COMPASS/SET1 complex
  Chromosome and associated proteins > Eukaryotic type > Histone modification proteins > HMT complexes > COMPASS/SET1 complex (yeast)

## Genes in model organisms
  Homo sapiens (human): WDR82
  Mus musculus (house mouse): Wdr82
  Drosophila melanogaster (fruit fly): Wdr82, CG3515
  Caenorhabditis elegans (nematode): swd-2.2
  Saccharomyces cerevisiae (budding yeast): SWD2
  Arabidopsis thaliana (thale cress): AT5G14530, AT5G66240
  Rattus norvegicus (rat): Wdr82
  Danio rerio (zebrafish): wdr82
  Schizosaccharomyces pombe (fission yeast): swd2
  Oryza sativa japonica (Japanese rice): 4339488, 4343770

## References
  Wu M et al. Molecular regulation of H3K4 trimethylation by Wdr82, a component of human Set1/COMPASS. Mol Cell Biol 28:7337-44 (2008) doi:10.1128/MCB.00976-08
  Krogan NJ et al. COMPASS, a histone H3 (Lysine 4) methyltransferase required for telomeric silencing of gene expression. J Biol Chem 277:10753-5 (2002) doi:10.1074/jbc.C200023200
